THBS3: pathway-derived functional interactions
Reactome functional interaction network. Organism: Homo sapiens.

THBS3 is functionally linked, without direction, to [same complex, shared input] PDGFA, PDGFB.